A biochemical reaction

## Equation
Uridine + Orthophosphate <=> Uracil + alpha-D-Ribose 1-phosphate

## Compounds
* Orthophosphate (C00009, H3PO4)
* Uracil (C00106, C4H4N2O2)
* Uridine (C00299, C9H12N2O6)
* alpha-D-Ribose 1-phosphate (C00620, C5H11O8P)

## Substrate-product pairs
* Uracil / Uridine (RC00063)

## Pathways
* Pyrimidine metabolism (map00240)
* Metabolic pathways (map01100)
* Nucleotide metabolism (map01232)

## Modules
* Pentose bisphosphate pathway (nucleoside degradation), archaea, nucleoside/NMP => 3-PGA/glycerone phosphate (M00968)

Name of this reaction: uridine:phosphate alpha-D-ribosyltransferase
KEGG reaction R01876

## Enzymes
* and (EC 2.4.2.2)
* and (EC 2.4.2.3)

## Orthologs
* pyrimidine-nucleoside phosphorylase (pdp, K00756)
* uridine phosphorylase (udp, UPP, K00757): human UPP2, UPP1; E. coli udp
* purine/pyrimidine-nucleoside phosphorylase (ppnP, K09913): E. coli ppnP

## Cross-references
* RHEA: 24391
